Endotoxins
Homo sapiens, Comparative Toxicogenomics Database, MeSH D004731

Endotoxins results in increased secretion of protein:
- IL1B, IL6, TNF (PMID 15526270)

Endotoxins results in increased expression of protein:
- IL6 (PMID 7496871)
- TNF (PMID 14687169)
- UCHL1 (PMID 28117141)

Interactions in context:
- IL10 protein inhibits the reaction [Endotoxins results in increased abundance of Dinoprostone] (PMID 7582491)
- [[Air Pollutants results in increased abundance of Particulate Matter] results in increased abundance of [Polycyclic Aromatic Hydrocarbons co-treated with Endotoxins]] which results in increased expression of IL33 mRNA (PMID 35527008)
- Dexamethasone inhibits the reaction [Endotoxins results in increased expression of IL6 protein] (PMID 7496871)
- zileuton inhibits the reaction [Endotoxins results in increased expression of IL6 protein] (PMID 7496871)
- TLR4 gene SNP affects the susceptibility to [Dust results in increased abundance of Endotoxins] (PMID 28599265)
- Dexamethasone inhibits the reaction [Endotoxins results in increased expression of TNF protein] (PMID 7496871)
- Mesalamine promotes the reaction [Endotoxins results in increased expression of TNF protein] (PMID 7496871)
- Sulfapyridine inhibits the reaction [Endotoxins results in increased expression of TNF protein] (PMID 7496871)
- Thalidomide inhibits the reaction [Endotoxins results in increased expression of TNF protein] (PMID 14687169)
- zileuton inhibits the reaction [Endotoxins results in increased expression of TNF protein] (PMID 7496871)

Effects on cell and tissue processes:
- Endotoxins affects innate immune response, in Blood (PMID 27518660)
- [Dust results in increased abundance of Endotoxins] which results in increased leukocyte differentiation, in Leukocytes (PMID 28599265)
- [Dust results in increased abundance of Endotoxins] which affects leukocyte homeostasis, in Leukocytes (PMID 28599265)
- [TLR4 gene SNP affects the susceptibility to [Dust results in increased abundance of Endotoxins]] which affects leukocyte homeostasis, in Leukocytes (PMID 28599265)
- Endotoxins results in increased lung growth, in Lung (PMID 27138294)
- [Dust results in increased abundance of Endotoxins] which results in increased lymphocyte differentiation, in Lymphocytes (PMID 28599265)
- [Dust results in increased abundance of Endotoxins] which affects lymphocyte homeostasis, in Lymphocytes (PMID 28599265)
- [Dust results in increased abundance of Endotoxins] which results in increased monocyte differentiation, in Monocytes (PMID 28599265)
- [Dust results in increased abundance of Endotoxins] which affects monocyte homeostasis, in Monocytes (PMID 28599265)
- [Dust results in increased abundance of Endotoxins] which results in increased neutrophil differentiation, in Neutrophils (PMID 28599265)
- [Dust results in increased abundance of Endotoxins] which affects neutrophil homeostasis, in Neutrophils (PMID 28599265)
- Endotoxins results in increased positive regulation of inflammatory response, in Macrophages (PMID 35015170)
